Automatic matches of the figure's words to Homo sapiens gene names (unchecked): CD47, AKT1, AKT2, JAK2, STAT3, TAM, CD68, CSF1R, EGF, CD163, CCR2, CCL2, CXCL12, CXCR4
Automatic matches of the figure's words to Mus musculus gene names (unchecked): Cd47, Akt1, Akt2, Jak2, Stat3, Cd68, Csf1r, Egf, Id1, Cd163, Ccr2, Ccl2, Cxcl12, Csf1, Cxcr4

Caption: Schematic representations of mechanisms between TAMs and tumor cells in Hodgkin lymphoma and non-Hodgkin lymphoma (A), myeloma (B), and leukemia (C). In the different tumor microenvironment, TAMs infiltrate different tumor tissue to promote tumor growth. (A) In Hodgkin lymphoma, TAMs can activate HL cell proliferation through the STAT3 pathway and PI3K-Akt pathway. Besides, M1 macrophage polarization can be predominated by the NF-κB and STAT1 pathways in non-Hodgkin lymphoma. (B) CCL2 induces MCPIP1 expression via the JAK2-STAT3 signaling pathway in the MM bone marrow microenvironment. TAMs can also secrete proangiogenic cytokines like VEGF in MM microenvironment. (C) In the leukemia microenvironment, CSF-1R signaling paves the way for TAM recruitment. Gfi1 polarizes M1 phenotype macrophages into M2 macrophages to suppress the immune system and MOZ is a direct target of miR-223 promoting monocyte-to-macrophage development and M1 polarization. STAT3, signal transducer and activator of transcription; EGF, epidermal growth factor; IDO-1, indoleamine 2,3-dioxygenase; CSF1R, colony-stimulating factor receptor; CSF-1, colony-stimulating factor-1; GM-CSF, granulocyte macrophage-colony stimulating factor; TNF- α, tumor necrosis factor-α; NSE, neuron-specific enolase; VEGF, vascular endothelial growth factor; COX-2, cyclooxygenase-2; MOZ, monocytic leukemia zinc-finger; Gfi1, growth factor independent 1; Arg-2, arginase-1; PB, peripheral blood; TAM, tumor-associated macrophage.
Paper: Role and Mechanisms of Tumor-Associated Macrophages in Hematological Malignancies. Yutong Xie, et al. Front Oncol. 2022;12:933666. PMC9301190, F2
Pathway figure: Role and Mechanisms of Tumor-Associated Macrophages in Hematological Malignancies
